Fe(II)-[cytochrome c553] (cpd41994) in ModelSEED biochemistry

Formed in:
- Formate + 2 Fe(III)-[cytochrome c553] <=> CO2 + H+ + 2 Fe(II)-[cytochrome c553] (rxn48961)
- D-Lactate + 2 Fe(III)-[cytochrome c553] <=> Pyruvate + 2 H+ + 2 Fe(II)-[cytochrome c553] (rxn49066)